Organism: Cereibacter sphaeroides (Rhodobacter sphaeroides)

Member: Fructose-bisphosphate aldolase 1, gene cfxA, UniProt P27995, EC 4.1.2.13
  beta-D-fructose 1,6-bisphosphate = D-glyceraldehyde 3-phosphate + dihydroxyacetone phosphate [RHEA:14729]
  Cofactors: Zn(2+)
Member: Fructose-bisphosphate aldolase 2, gene cfxB, UniProt P29271, EC 4.1.2.13
  beta-D-fructose 1,6-bisphosphate = D-glyceraldehyde 3-phosphate + dihydroxyacetone phosphate [RHEA:14729]
  Cofactors: Zn(2+)
  Function: Catalyzes the aldol condensation of dihydroxyacetone phosphate (DHAP or glycerone-phosphate) with glyceraldehyde 3-phosphate (G3P) to form fructose 1,6-bisphosphate (FBP) in gluconeogenesis and the reverse reaction in glycolysis.
Member: Phosphoribulokinase 1, gene prkA, UniProt P12033, EC 2.7.1.19
  D-ribulose 5-phosphate + ATP = D-ribulose 1,5-bisphosphate + ADP + H(+) [RHEA:19365]
  Regulation: Activated by NADH and inhibited by phosphoenolpyruvate.
Member: Phosphoribulokinase 2, gene prkB, UniProt P23010, EC 2.7.1.19
  D-ribulose 5-phosphate + ATP = D-ribulose 1,5-bisphosphate + ADP + H(+) [RHEA:19365]
Member: Transketolase, gene tklB, UniProt P29277, EC 2.2.1.1
  D-sedoheptulose 7-phosphate + D-glyceraldehyde 3-phosphate = aldehydo-D-ribose 5-phosphate + D-xylulose 5-phosphate [RHEA:10508]
  Cofactors: Mg(2+), Ca(2+), Mn(2+), Co(2+), thiamine diphosphate
  Evidence for the pathway: curator inference

Pathway: Calvin cycle (carbohydrate biosynthesis) in Cereibacter sphaeroides (Rhodobacter sphaeroides).
